A KEGG ortholog group

[Pathways]
Calcium signaling pathway (map04020)
Chemokine signaling pathway (map04062)
Phospholipase D signaling pathway (map04072)
Cadherin signaling (map04519)
Natural killer cell mediated cytotoxicity (map04650)
Leukocyte transendothelial migration (map04670)
GnRH signaling pathway (map04912)
Yersinia infection (map05135)
Hepatitis B (map05161)
Human cytomegalovirus infection (map05163)
Human immunodeficiency virus 1 infection (map05170)

[Functional classification]
KEGG Orthology (KO) > Brite Hierarchies > Protein families: metabolism > Protein kinases
Enzymes > 2. Transferases > 2.7  Transferring phosphorus-containing groups > 2.7.10  Protein-tyrosine kinases > 2.7.10.2  non-specific protein-tyrosine kinase
Protein kinases > Non-receptor tyrosine kinases > FAK family

This ortholog is focal adhesion kinase 2.
KEGG ortholog K05871
Symbol: PTK2B, FAK2
EC: 2.7.10.2

[Genes in model organisms]
Homo sapiens (human): PTK2B
Mus musculus (house mouse): Ptk2b
Rattus norvegicus (rat): Ptk2b
Danio rerio (zebrafish): ptk2bb, ptk2ba

[Cross-references]
GO: 0004715

[References]
Lev S et al. Protein tyrosine kinase PYK2 involved in Ca(2+)-induced regulation of ion channel and MAP kinase functions. Nature 376:737-45 (1995) PMID:7544443
